Nonsense Mediated Decay (NMD) enhanced by the Exon Junction Complex (EJC)

Organism: Homo sapiens
Source: Reactome R-HSA-975957

Parent pathway: Nonsense-Mediated Decay (NMD)

During normal translation termination eRF3 associates with the ribosome and then interacts with PABP bound to the polyadenylate tail of the mRNA to release the ribosome and allow a new round of translation to commence. Nonsense-mediated decay (NMD) is triggered if eRF3 at the ribosome interacts with UPF1, which may compete with PABP (reviewed in Isken and Maquat 2007, Chang et al. 2007, Behm-Ansmant et al. 2007, Rebbapragada and Lykke-Andersen 2009, Bhuvanagiri et al. 2010, Nicholson et al. 2010, Durand and Lykke-Andersen 2011). An exon junction located 50-55 nt downstream of a termination codon is observed to enhance NMD.
Exon-junction complexes (EJCs) are deposited on the mRNA during splicing in the nucleus, remain on mRNAs after transport to the cytosol, and are dislodged by the ribosome as it progresses along the mRNA during the pioneer round of translation (Gehring et al. 2009). EJCs contain the core factors eIF4A-III, Magoh-Y14, and CASC3 as well as the peripheral factors RNPS1, UPF2, and UPF3. UPF2 and UPF3 recruit UPF1 to eRF3 at the terminating ribosome. Thus an EJC downstream of a termination codon will not have been dislodged during translation and will recruit UPF1, triggering NMD.
UPF1 is believed to form a complex containing SMG1, SMG8, and SMG9. In the key regulatory step of NMD SMG1 phosphorylates UPF1. The phosphorylated UPF1 then recruits either SMG6 or SMG5 and SMG7. SMG6 is itself an endoribonuclease that cleaves the mRNA. SMG5 and SMG7 do not have endoribonuclease activty, but are thought to recruit ribonucleases. Nonsense-mediated decay has been observed to involve deadenlyation, decapping, and both 5' to 3' and 3' to 5' exonuclease activities, but the exact degradative pathways taken by a given mRNA are not yet known.
UPF1 also plays roles in Staufen-mediated decay, histone mRNA decay, telomere maintenance, genome integrity, and may play a role in normal termination of translation.
References, PMID: 21496649, 17671086, 19359157, 17352659, 20795950, 19859661, 19410547, 17531985

Steps in order:

(1) UPF1 binds an mRNP with a termination codon preceding an Exon Junction Complex
The presence of an exon junction complex (EJC) downstream of a termination codon enhances nonsense-mediated decay (NMD) but is not absolutely required for NMD. The EJC is deposited during splicing and remains bound to the mRNA until a ribosome dislodges it during the pioneer round of translation, distinguished by the presence of the cap-binding complex at the 5' end. If translation terminates at least 50-55 nucleotides 5' to an EJC during the pioneer round then termination factors (eRF1 and eRF3) and the EJC recruit UPF1 and other NMD machinery (Lykke-Andersen et al. 2001, Ishigaki et al. 2001, Le Hir et al. 2001, Gehring et al. 2003, Hosoda et al. 2005, Kashima et al. 2006, Singh et al. 2007, Chamieh et al. 2008, Ivanov et al. 2008, Buchwald et al. 2010).
A current model for NMD enhanced by the EJC posits recruitment of UPF1, SMG1, SMG8, and SMG9 to eRF3 at the ribosome to form the SURF complex (Kashima et al. 2006, Chang et al. 2007, Isken et al. 2008, Muhlemann et al. 2008, Stalder and Muhlemann 2008, Chamieh et al. 2009, Maquat and Gong 2009, Rebbapragada and Lykke-Andersen 2009, Hwang et al. 2010, Nicholson et al. 2010). UPF1 and SMG1 then interact with components of the EJC, activating phosphorylation of UPF1 by SMG1.
The model of the NMD mechanism is inferred from known protein interactions:
eRF1 and eRF3 interact with UPF1, the key regulator of NMD which also binds SMG1, UPF2, and UPF3 (UPF3a or UPF3b) to form the SURF complex (Kashima et al.2006, Ivanov et al. 2008, Clerici et al. 2009, Chakrabarti et al. 2011). UPF1 also interacts with CBP80 at the cap of the mRNA (Hwang et al. 2010).
SMG8 and SMG9 associate with SMG1 and the SURF complex and modulate the phosphorylation activity of SMG1 (Yamashita et al. 2009).
UPF2 and UPF3 are peripheral components of the EJC and thus may link the EJC to the SURF complex (Chamieh et al. 2008). UPF3b binds UPF1 and a composite surface formed by the Y14, MAGOH, and eIF4A3 subunits of the core EJC (Gehring et al. 2003, Kunz et al. 2006, Buchwald et al. 2010). SMG1 also interacts with the EJC (Kashima et al. 2006, Yamashita et al. 2009). UPF3a more weakly activates NMD than does UPF3b (Kunz et al. 2006) and UPF3a levels increase in response to loss of UPF3b (Chan et al. 2009).
The binding of UPF1 to translated RNAs may occur in two steps: Binding of the SURF complex to the terminating ribosome followed by transfer of UPF1 and SMG1 to the EJC (Kashima et al. 2006, Hwang et al. 2010).
The core EJC (Y14, MAGOH, eIF4A3, and BTZ) can activate NMD without UPF2, however RNPS1, another EJC subunit, requires UPF2 to activate NMD (Gehring et al. 2005). RNAs show differential dependence on RNPS1-activated NMD (Gehring et al. 2005). Also, NMD of some transcripts requires EJC component eIF4A3 but not UPF3b (Chan et al. 2007) therefore there may be more than one route to activating NMD via the EJC.
Reaction: UPF1 + Translated mRNA Complex with Premature Termination Codon Preceding Exon Junction + SMG1 Complex => SMG1:UPF1:EJC:Translated mRNP
Takes place in: cytosol
Where:
  Translated mRNA Complex with Premature Termination Codon Preceding Exon Junction = complex of mRNA Complex with a Premature Termination Codon Preceding an Exon Junction, Exon Junction:UPF2:UPF3 Complex, 80S ribosome, eRF3:GDP, ETF1, transfer RNA
  mRNA Complex with a Premature Termination Codon Preceding an Exon Junction = complex of PABPC1, Cap Binding Complex (CBC), mRNA with premature termination codon preceding exon junction, EIF4G1
  Cap Binding Complex (CBC) = complex of NCBP1, NCBP2
  Exon Junction:UPF2:UPF3 Complex = complex of Core Exon Junction Complex (Core EJC), RNPS1, UPF2, UPF3
  Core Exon Junction Complex (Core EJC) = complex of CASC3, EIF4A3(2-411), Magoh-Y14 complex
  Magoh-Y14 complex = complex of RBM8A, MAGOH,MAGOHB
  MAGOH,MAGOHB = any of magoh, MAGOHB
  UPF3 = any of UPF3A, UPF3B
  80S ribosome = complex of 60S ribosomal complex, 40S ribosomal complex
  60S ribosomal complex = complex of RPL29, RPL10A, RPL38, RPL27, RPL23, 5S rRNA (V00589), RPL37, RPL8, RPL34, RPL7, 28S rRNA (M11167), 5.8S rRNA (J01866), RPL3,RPL3L, RPL12, RPL18A, RPL17, RPL14, RPL19, RPL31, RPL24, RPL10,RPL10L, RPL35A, RPL11, RPL9, RPL21, RPL7A, RPL36, RPL6, RPL27A(2-148), RPL32, RPLP1, RPL26,RPL26L1, RPL13A, RPL36A,RPL36AL, RPL23A, RPL5, RPL28, RPL40 (UBA52), RPL18, RPL35, RPL15, RPL37A, RPL4, RPL22,RPL22L1, RPL13, RPL30, RPL41, RPLP0, RPLP2, RPL39,RPL39L
  RPL3,RPL3L = any of RPL3, RPL3L
  RPL10,RPL10L = any of RPL10, RPL10L
  RPL26,RPL26L1 = any of RPL26, RPL26L1
  RPL36A,RPL36AL = any of RPL36A, RPL36AL
  RPL22,RPL22L1 = any of RPL22, RPL22L1
  RPL39,RPL39L = any of RPL39, RPL39L
  40S ribosomal complex = complex of RPS13, RPS14, RPS7, RPS3, RPS20, RPS29, RPS18, RPS26, RPS19, RPS8, RPS12, RPS27A(77-156), RPS15A, RPS21, RPS28, FAU, RPS24, RPS6, RPS25, RPS4X,RPS4Y1,RPS4Y2, RPS9, RPS23, RPS5, RPS17, RPS16, RPS3A, RPS27,RPS27L, 18S rRNA (X03205), RPS15, RPSA, RPS11, RPS10, RPS2(1-293)
  RPS4X,RPS4Y1,RPS4Y2 = any of RPS4X, RPS4Y1, RPS4Y2
  RPS27,RPS27L = any of RPS27, RPS27L
  eRF3:GDP = complex of eRF3, GDP
  eRF3 = any of GSPT1, GSPT2
  SMG1 Complex = complex of SMG8, SMG1, SMG9
  SMG1:UPF1:EJC:Translated mRNP = complex of UPF1, Translated mRNA Complex with Premature Termination Codon Preceding Exon Junction, SMG1 Complex
References, PMID: 19417104, 18256688, 20691628, 21419344, 12718880, 19503078, 18066079, 18423202, 16452507, 17803942, 17352659, 18657639, 19556969, 16186820, 11532962, 15034551, 11546874, 11551508, 19478851, 19359157, 18524595, 14973490, 16601204, 17363904, 16209946, 20479275, 19909264, 19859661
Leads to: step 2

(2) SMG1 phosphorylates UPF1 (enhanced by Exon Junction Complex)
SMG1 phosphorylates UPF1 in vitro and in vivo (Denning et al. 2001, Yamashita et al. 2001, Kashima et al. 2006). Serines 1073, 1078, 1096, and 1116 in isoform 2 (Serines 1084, 1089, 1107, 1127 in isoform 1) are phosphorylated in vitro and phosphorylation at serines 1078 and 1096 has been confirmed in vivo (Yamashita et al. 2001, Ohnishi et al. 2003, Kashima et al. 2006). UPF1 also contains additional serine and threonine residues that could be phosphorylated. SMG8 and SMG9 associate with SMG1 and regulate the kinase activity of SMG1 (Yamashita et al. 2009). The phosphorylation reaction is rate-limiting in nonsense-mediated decay and is therefore regarded as a licensing step (reviewed in Rebbapragada and Lykke-Andersen 2009). Phosphorylation is enhanced by the exon junction complex, which can interact with UPF1 via UPF2 and/or UPF3 (Kashima et al. 2006, Ivanov et al. 2008) or via Y14:Magoh (Ivanov et al. 2008). SMG8 and SMG9 bind SMG1 and regulate its kinase activity (Yamashita et al. 2009, Fernandez et al. 2011).
Reaction: SMG1:UPF1:EJC:Translated mRNP + 4 ATP => 4 ADP + SMG1:Phosphorylated UPF1:EJC:Translated mRNP
Takes place in: cytosol
Enzyme or catalyst: SMG1:UPF1:EJC:Translated mRNP, protein serine/threonine kinase activity (active unit: SMG1) (EC 2.7.11.-)
Where:
  SMG1:Phosphorylated UPF1:EJC:Translated mRNP = complex of Translated mRNA Complex with Premature Termination Codon Preceding Exon Junction, p-4S-UPF1, SMG1 Complex
  p-4S-UPF1: with O-phospho-L-serine at 1089, O-phospho-L-serine at 1107, O-phospho-L-serine at 1084, O-phospho-L-serine at 1127
References, PMID: 19417104, 11331269, 16452507, 20817927, 19359157, 14636577, 11544179
Leads to: step 3

(3) p-4S-UPF1 recruits SMG5, SMG7, SMG6, PNRC2, DCP1A, and PP2A
SMG6, SMG5 and SMG7 contain 14-3-3 domains which are believed to bind phosphorylated SQ motifs in UPF1 (Chiu et al. 2003, Ohnishi et al. 2003, Unterholzner and Izaurralde 2004, Fukuhara et al. 2005, Durand et al. 2007). SMG7 has been shown to bind UPF1 directly, target UPF1 for dephosphorylation by PP2A, and recruit enzymes that degrade RNA (Ohnishi et al. 2003, Unterholzner and Izaurralde 2004, Fukuhara et al. 2005). UPF3AS (the small isoform of UPF3A) also associates with the complex (Ohnishi et al. 2003). SMG6 is an endoribonuclease that cleaves the mRNA bound by UPF1 and also recruits phosphatase PP2A to dephosphorylate UPF1 (Chiu et al. 2003, Glavan et al. 2006, Eberle et al. 2009). PNRC2 binds both phospo-UPF1 and the decapping enzyme DCP1A, thereby facilitating decapping of the mRNA (Cho et al. 2009, Lai et al. 2012, Cho et al. 2013).
Though immunofluorescence in vivo indicates that SMG5 and SMG7 exist in separate complexes from SMG6 (Unterholzner and Izaurralde 2004) immunoprecipitation shows that SMG6 is present in complexes that also contain SMG5, SMG7, UPF1, UPF2, Y14, Magoh, and PABP (Kashima et al. 2010). SMG5, SMG6, and SMG7 are therefore represented here together in the same RNP complex. It is possible that some complexes contain only SMG6 or SMG5:SMG7 (reviewed in Nicholson et al. 2010, Muhlemann and Lykke-Andersen 2010). Note that "Smg5/7a" in Chiu et al. 2003 actually refers to SMG6.
Phosphorylated UPF1 also inhibits translation initiation by inhibiting conversion of 40S:tRNAmet:mRNA to 80S:tRNAmet:mRNA complexes (Isken et al. 2008)
Reaction: PNRC2 + DCP1A + SMG5 + SMG7 + SMG6 + PP2A (Aalpha:B55alpha:Calpha) + SMG1:Phosphorylated UPF1:EJC:Translated mRNP => Phosphorylated UPF1:SMG5:SMG7:SMG6:PP2A:Translated mRNP
Takes place in: cytosol
Where:
  PP2A (Aalpha:B55alpha:Calpha) = complex of PPP2R2A, PPP2R1A, PPP2CA
  Phosphorylated UPF1:SMG5:SMG7:SMG6:PP2A:Translated mRNP = complex of UPF3AS-2, SMG5, SMG7, Translated mRNA Complex with Premature Termination Codon Preceding Exon Junction, SMG6, PP2A (Aalpha:B55alpha:Calpha), p-4S-UPF1
References, PMID: 19060897, 14636577, 15546618, 12554878, 18423202, 17893241, 17053788, 15721257, 20930030, 20023408, 19150429, 23085078, 23234702
Leads to: step 4

(4) SMG6 hydrolyzes mRNA with premature termination codon
SMG6 is an endoribonuclease which cleaves the mRNA bound by UPF1 near the premature termination codon (Glavan et al. 2006, Eberle et al. 2009).
Reaction: Phosphorylated UPF1:SMG5:SMG7:SMG6:PP2A:Translated mRNP => mRNA Cleaved by SMG6
Takes place in: cytosol
Enzyme or catalyst: Phosphorylated UPF1:SMG5:SMG7:SMG6:PP2A:Translated mRNP, RNA endonuclease activity (active unit: SMG6)
Where:
  mRNA Cleaved by SMG6 = complex of PABPC1, Cap Binding Complex (CBC), 5' Fragment of Cleaved mRNA, SMG5, EIF4G1, SMG7, SMG6, PP2A (Aalpha:B55alpha:Calpha), p-4S-UPF1, 3' Fragment of Cleaved mRNA
References, PMID: 19060897, 17053788, 18974281
Leads to: step 5

(5) Decay of mRNA in SMG6:SMG5:SMG7:mRNA complex
SMG6 endonucleolytically cleaves an mRNA it is believed that the resulting fragments are degraded by exonucleases, possibly XRN1, a 5'-to-3' nuclease, and the exosome complex, a 3'-to-5' nuclease (Huntzinger et al. 2008, Eberle et al. 2009). Inhibition of XRN1 is observed to cause accumulation of SMG6-cleaved intermediates therefore XRN1 is postulated to act downstream of SMG6 (Huntzinger et al. 2008).
In general, during Nonsense-Mediated Decay mRNAs are observed to be deadenlyated (implicating the PAN2 complex, PARN complex, and CCR4 complex), decapped (implicating the DCP1:DCP2 complex), and exoribonucleolytically digested (implicating the XRN1 5'-to-3' exonuclease and exosome 3'-to-5' exonuclease) (Lykke-Andersen 2002, Chen et al. 2003, Lejeune et al. 2003, Couttet and Grange 2004, Unterholzner and Izaurralde 2004, Yamashita et al. 2005). UPF1 is observed to associate with the decapping enzymes DCP1a and DCP2, however the specific decay reactions that occur after SMG6, SMG5 and SMG7 have associated with an mRNA are unknown (Lykke-Andersen et al. 2002). Likewise, SMG6 may be present in complexes separate from SMG5 and SMG7 and these complexes may have different routes of decay (reviewed in Nicholson et al. 2010, Muhlemann and Lykke-Andersen 2010).
ATPase activity of UPF1 is necessary for NMD and may reflect ATP-dependent helicase activity that disassembles the mRNA-protein complex (Franks et al. 2010). UPF1 must be dephosphorylated by PP2A for NMD to continue (Ohnishi et al. 2003, Chiu et al. 2003). Presumably the dephosphoryation recycles UPF1 for interaction with other mRNA complexes.
Reaction: mRNA Cleaved by SMG6 => PABPC1 + Cap Binding Complex (CBC) + UPF1 + SMG5 + EIF4G1 + SMG7 + SMG6 + PP2A (Aalpha:B55alpha:Calpha)
Takes place in: cytosol
Activated by: p-4S-UPF1 | PP2A (Aalpha:B55alpha:Calpha)
References, PMID: 19060897, 12832468, 14636577, 16284618, 12554878, 15546618, 12417715, 21145460, 20930030, 14742663, 20023408, 18974281, 19859661, 14527413

Genes (120): CASC3, DCP1A, EIF4A3, EIF4G1, ETF1, FAU, GSPT1, GSPT2, J01866, M11167, MAGOH, MAGOHB, NCBP1, NCBP2, PABPC1, PNRC2, PPP2CA, PPP2R1A, PPP2R2A, RBM8A, RNPS1, RPL10, RPL10A, RPL10L, RPL11, RPL12, RPL13, RPL13A, RPL14, RPL15, RPL17, RPL18, RPL18A, RPL19, RPL21, RPL22, RPL22L1, RPL23, RPL23A, RPL24, RPL26, RPL26L1, RPL27, RPL27A, RPL28, RPL29, RPL3, RPL30, RPL31, RPL32, RPL34, RPL35, RPL35A, RPL36, RPL36A, RPL36AL, RPL37, RPL37A, RPL38, RPL39, RPL39L, RPL3L, RPL4, RPL41, RPL5, RPL6, RPL7, RPL7A, RPL8, RPL9, RPLP0, RPLP1, RPLP2, RPS10, RPS11, RPS12, RPS13, RPS14, RPS15, RPS15A, RPS16, RPS17, RPS18, RPS19, RPS2, RPS20, RPS21, RPS23, RPS24, RPS25, RPS26, RPS27, RPS27A, RPS27L, RPS28, RPS29, RPS3, RPS3A, RPS4X, RPS4Y1, RPS4Y2, RPS5, RPS6, RPS7, RPS8, RPS9, RPSA, SMG1, SMG5, SMG6, SMG7, SMG8, SMG9, UBA52, UPF1, UPF2, UPF3A, UPF3B, V00589, X03205